A KEGG ortholog group

## Functional classification
  KEGG Orthology (KO) > Not Included in Pathway or Brite > Unclassified: genetic information processing > Viral proteins

Name of this ortholog: Tequatrovirus homing endonuclease
KEGG ortholog K27667
